Pathway figure: Insulin-Like Growth Factor Pathway and the Thyroid
Paper: Insulin-Like Growth Factor Pathway and the Thyroid. Terry J. Smith. Front Endocrinol (Lausanne). 2021;12:653627. PMC8212127, F4
Automatic matches of the figure's words to Homo sapiens gene names (unchecked): CD34, CD40, IGF1

Caption: Cartoon proposed model of Graves’ disease and thyroid-associated ophthalmopathy (TAO) pathogenesis. (A) Thyroid-stimulating immunoglobulins (TSI) drive the over-production of thyroid hormones by activating the thyrotropin receptor (TSHR), thus overriding the normal regulatory role of thyrotropin on the process. B and T cells and antigen-presenting cells which infiltrate the gland produce interleukins 1β, 6, 12, 13, interferon γ, tumor necrosis factor α, and CD40 ligand. These cytokines then activate thyroid epithelial cells, promote inflammation, and induce genes ordinarily unexpressed by these cells such as major histocompatibility complex II (MHC II). Anti-thyroid drugs are useful therapeutically by reducing excess thyroid hormone production as well as modulating the expression of pathogenic intrathyroidal cytokines. (B) The pathogenesis of TAO also involves the infiltration of professional immune cells. Orbital fibroblasts exhibit particularly robust responses to inflammatory mediators. Among these cells are CD34+ fibroblasts which we propose derive from fibrocytes, monocyte-derived progenitor cells that traffic from bone marrow. Fibrocytes circulate in Graves’ disease at higher frequency than that found in healthy individuals. When cultivated from the peripheral circulation, fibrocytes express several thyroid-specific proteins, including thyrotropin receptor (TSHR), thyroglobulin, thyroperoxidase and sodium-iodide symporter. They also express MHC constitutively and can present antigens. When exposed to the appropriate culture conditions, they undergo differentiation into myofibroblasts (through Smad pathway activation by TGF-β) and adipocytes (through the activation of PPAR-γ). Many of the genes expressed by fibrocytes are detected at considerably lower levels in CD34+ orbital fibroblasts. We have found recently that these lower levels of expression result from the actions of Slit2 which acts through its cognate receptor, Roundabout 1 (ROBO1). When activated, CD34+ fibrocytes and CD34+ fibroblasts generate several pro-inflammatory or anti-inflammatory cytokines, including interleukins 1β, 6, 8, 10, 12, 16, tumor necrosis factor α, and regulated on activation, normal T expressed and secreted (RANTES), CXCL-12 and CD40-CD154. Both CD34+ and CD34- orbital fibroblasts cell-surface display insulin-like growth factor-I receptor (IGF-IR). Orbital fibroblasts express three mammalian hyaluronan synthase (HAS) isoenzymes and UDP glucose dehydrogenase and synthesize hyaluronan, the glycosaminoglycan associated with expanding orbital tissue in TAO. The vast majority of hyaluronan synthesis occurs in CD34- orbital fibroblasts. From N. Engl. J. Med, Smith T.J. and Hegedus L., Graves’ Disease, 375; 1552-1565. Copyright © (2016) Massachusetts Medical Society. Reprinted with permission.
